MIBiG BGC0000352: fimsbactin A

Organism: Acinetobacter sp. ADP1 (NCBI taxon 62977)
Biosynthetic class: NRPS, Type I
Locus: CR543861.1, positions 2699483-2725713. Evidence linking the locus to the compound: Knock-out studies; Gene expression correlated with compound production
Annotation: completeness complete, quality questionable.

Compounds
- fimsbactin A: C26H30N4O11, 574.1911 Da; SMILES CC(=O)N(O)CCCCNC(=O)[C@H](COC(=O)C1=C(O)C(O)=CC=C1)NC(=O)[C@@H]1COC(=N1)C1=C(O)C(O)=CC=C1; bioactivity: siderophore; database ids npatlas:NPA07176

Assembly line
Module 1 on fbsH, fbsE (NRPS type1): adenylation selecting 2,3-dihydroxybenzoic acid [Structure-based inference; Feeding study]
Module 3 on fbsF (NRPS type1): adenylation selecting serine, threonine [Structure-based inference; Feeding study]

Genes, in cluster order
- fbsQ (ACIAD2761, CAG69505.1): putative multidrug resistance pump. predicted role: transport
- fbsP (ACIAD2762, CAG69506.1): hypothetical protein; putative siderophore-interacting protein. predicted role: other
- fbsO (ACIAD2763, CAG69507.1): putative transport protein (MFS superfamily). predicted role: transport
- fbsN (ACIAD2764, CAG69508.1): putative ferric siderophore receptor protein. predicted role: transport
- fbsM (ACIAD2765, CAG69509.1): putative thioesterase. predicted role: biosynthetic, additional; domain order Thioesterase
- entD (ACIAD2766, CAG69510.1): phosphopantetheinyl transferase component of siderophore synthetase. predicted role: biosynthetic, additional; EC 2.7.8.-
- fbsK (ACIAD2767, CAG69511.1): putative siderophore biosynthesis protein; putative acetyltransferase. predicted role: biosynthetic, additional
- fbsJ (ACIAD2768, CAG69512.1): putative ornithine decarboxylase. predicted role: biosynthetic, additional; domains Orn_Arg_deC_N, Orn_DAP_Arg_deC; EC 4.1.1.17
- fbsI (ACIAD2769, CAG69513.1): putative siderophore biosynthesis protein; putative Lysine/ornithine N-monooxygenase. role: precursor biosynthesis (shown by knock-out)
- fbsH (ACIAD2770, CAG69514.1): 2,3-dihydroxybenzoate-AMP ligase. predicted role: biosynthetic, additional; domain order AMP-binding; EC 2.7.7.58
- fbsG (ACIAD2771, CAG69515.1): putative nonribosomal peptide synthetase with phosphopantetheine-binding domain. predicted role: biosynthetic, additional; domain order Condensation_LCL - PCP - Condensation_LCL
- fbsF (ACIAD2772, CAG69516.1): putative non-ribosomal peptide synthetase with condensation, AMP-binding and phosphopantetheine-binding domains. predicted role: biosynthetic; domain order Heterocyclization - AMP-binding
- fbsE (ACIAD2773, CAG69517.1): putative non-ribosomal peptide synthetase with phosphopantetheine binding domain (EntF-like). predicted role: biosynthetic, additional; domain order PP-binding - Heterocyclization - PP-binding
- fbsD (ACIAD2774, CAG69518.1): 2,3-dihydro-2,3-dihydroxybenzoate dehydrogenase. predicted role: biosynthetic; domain order PKS_KR; EC 1.3.1.28
- fbsC (ACIAD2775, CAG69519.1): 2,3-dihydro-2,3-dihydroxybenzoate synthetase, isochorismatase. predicted role: biosynthetic, additional; EC 3.3.2.1
- fbsB (ACIAD2776, CAG69520.1): isochorismate synthetase. predicted role: biosynthetic; domains EntC; EC 5.4.4.2
- fbsA (ACIAD2778, CAG69521.1): putative transcriptional regulator (AraC family)

References: PMID 23456955